gibberellin A3 (cpd40029) in ModelSEED biochemistry

formula C19H21O6, charge -1; SMILES C=C1C[C@]23C[C@@]1(O)CC[C@H]2[C@@]12C=C[C@H](O)[C@@](C)(C(=O)O1)[C@H]2[C@@H]3C(=O)[O-]; InChIKey IXORZMNAPKEEDV-OBDJNFEBSA-M

Synonyms: (1R,2R,5S,8S,9S,10R,11S,12S)-5,12-dihydroxy-11-methyl-6-methylidene-16-oxo-15-oxapentacyclo[9.3.2.1(5,8).0(1,10).0(2,8)]heptadec-13-ene-9-carboxylate; 2beta,7alpha-dihydroxy-1beta-methyl-8-methylidene-13-oxo-4a,1alpha-epoxymethano-4aalpha,4bbeta-gibb-3-ene-10beta-carboxylate

ChEBI 58590

Consumed in:
- UDP-glucose + gibberellin A3 <=> UDP + H+ + gibberellin A3 O-beta-D-glucoside (rxn49323)
- S-Adenosyl-L-methionine + gibberellin A3 <=> S-Adenosyl-homocysteine + O-methyl gibberellin A3 (rxn50469)